OptFlux repository model iBP722: Fatty Acid Degradation
Organism: an organism that the file does not name
1 reaction and 1 gene.
The model file names no subsystems; reactions are grouped by the subsystem or pathway that their identifiers have in BiGG, VMH, KEGG or MetaCyc, so a group may be only a fragment of its pathway.

reaction | equation | compartment | EC | gene rule | PMID
fatty-acid--CoA ligase (tetradecanoate) | Tetradecanoic acid + ATP + CoA <-> AMP + Diphosphate + Tetradecanoyl-CoA | cytosol | 6.2.1.3 | Asuc_1110 | -